ceRNA networks influence podocyte-dependent regulation of DN via cell death pathways
Research progress on non-coding RNA regulatory networks and targeted therapy in diabetic nephropathy. Xiaxia Wang, et al. Front Endocrinol (Lausanne). 2025;16(NA). PMC12339344, F2

ceRNA networks influence podocyte-dependent regulation of DN via cell death pathways. LncRNA-DLX6-AS1, lncRNA-SNHG5, lncRNA-MIAT, lncRNA-TCF7, lncRNA-1500026H17Rik, lncRNA-XIST, hsa_circ_0001162, circ_Supr3, circ_0000285, circ_GAB1, and hsa_circ_0037128 respectively sponge miR-346-5p, miR-26a-5p, miR-130a-3p, miR-16-5p, miR-205-5p, miR-30, miR-149-5p, miR-185-5p, miR-654-3p, miR-346, and miR-31-5p. This promotes the expression of downstream miRNA target molecules GSK-3β, TRPC6, TLR4, SEMA3A, EGR1, AVEN, MMP9, G3BP2, MAPK6, and KLF9, thereby activating inflammation, OS, and apoptosis. Consequently, podocyte survival rate is reduced and podocyte injury is accelerated, ultimately exacerbating DN progression via cell death pathways

Possible Homo sapiens genes, matched automatically to the figure's text: METTL3, YTHDF2, ATG4B, WT1, G3BP2, MAPK6, KLF9, ATG7, MMP9, BAX, PCNA, SQSTM1
